Regulon: SdhR regulon
Species: Polaromonas naphthalenivorans CJ2
Database: RegPrecise 3
Biological process: Tricarboxylic acid cycle
Regulator family: GntR/Others
Regulator locus tag: Pnap_3031
Regulog: SdhR - Comamonadaceae
Regulator type: Transcription factor
Size: 12 genes in 3 operons
Method: comparative genomics reconstruction; positions are relative to the first gene's start codon

Regulated operons:
Operon sdhR-sdhC-sdhD-sdhA-sdhB-COG2938-gltA
  Site: TCTTATGTCTTATATAAGATATGATT at -38 (score 7.4)
  sdhR (Pnap_3031): Transcriptional regulator of TCA cycle, GntR family
  sdhC (Pnap_3032): Succinate dehydrogenase cytochrome b-556 subunit
  sdhD (Pnap_3033): Succinate dehydrogenase hydrophobic membrane anchor protein
  sdhA (Pnap_3034): Succinate dehydrogenase flavoprotein subunit (EC 1.3.99.1)
  sdhB (Pnap_3035): Succinate dehydrogenase iron-sulfur protein (EC 1.3.99.1)
  COG2938 (Pnap_3036): succinate dehydrogenase iron-sulfur subunit
  gltA (Pnap_3037): Citrate synthase (si) (EC 2.3.3.1)
Operon mdh-citE-Aave_2209-acnB
  Site: AATCATATCTTATATAAGACATAAGA at -202 (score 7.4)
  mdh (Pnap_3030): Malate dehydrogenase (EC 1.1.1.37)
  citE (Pnap_3029): Citrate lyase beta chain (EC 4.1.3.6)
  Aave_2209 (Pnap_3028): hypothetical protein
  acnB (Pnap_3027): Aconitate hydratase (EC 4.2.1.3)
Operon aceA
  Site: TAAATAGTCTTATATAAGACATAAGA at -91 (score 6.5)
  aceA (Pnap_2855): Isocitrate lyase (EC 4.1.3.1)
